Tctex1-channel complex
Rattus norvegicus, CORUM

Functions: cation transmembrane transporter activity; cation transport; ion channel activity
Purification: coimmunoprecipitation
Reference: PMID 15768038

Subunits (3):
- Cacna1b (calcium voltage-gated channel subunit alpha1 B): Voltage-dependent N-type calcium channel subunit alpha-1B
- Dync1i1 (dynein cytoplasmic 1 intermediate chain 1): Cytoplasmic dynein 1 intermediate chain 1
- Dynlt1 (dynein light chain Tctex-type 1): Dynein light chain Tctex-type 1
